# Slc6a5+Shmt2
Organism: Mus musculus

Receptors in cell-cell communication lists:
Glra1+Glrb: listed by CellChatDB v2; Glycine signalling; non-protein signaling; PMID 9131721
Glra2 (Glycine receptor subunit alpha-2): listed by CellChatDB v2; Glycine signalling; non-protein signaling; PMID 9131721